# BMPR1B
Organism: Homo sapiens

Complexes listed under this subunit:
1. BMPR1B x2, FKBP1A x2 [PDB; PDB:3mdy]
2. MIS_receptor_2: BMPR1B, AMHR2 [CellChatDB, CellPhoneDB, Cellinker, KEGG-MEDICUS]
3. BMR1B_AVR2A: BMPR1B, ACVR2A [CellChatDB, CellPhoneDB, Cellinker, ICELLNET, KEGG-MEDICUS; PMID 18436533, 27481709]